RHEA:70527: N-acyl-3-oxosphinganine + NADH + H(+) = an N-acylsphinganine + NAD(+)

Participants:
- N-acyl-3-oxosphinganine [N-acyl-3-ketodihydrosphingosine]: CHEBI:189535; formula C19H36NO3R, charge 0; SMILES *C(=O)N[C@@H](CO)C(=O)CCCCCCCCCCCCCCC
- NADH [NADH(2−)]: CHEBI:57945; formula C21H27N7O14P2, charge -2; SMILES NC(=O)C1=CN([C@@H]2O[C@H](COP(=O)([O-])OP(=O)([O-])OC[C@H]3O[C@@H](n4cnc5c(N)ncnc54)[C@H](O)[C@@H]3O)[C@@H](O)[C@H]2O)C=CC1
- H(+) [hydron]: CHEBI:15378; formula H, charge 1; SMILES [H+]
- an N-acylsphinganine [N-acylsphinganine]: CHEBI:31488; formula C19H38NO3R, charge 0; SMILES [1*]C(=O)N[C@@H](CO)[C@H](O)CCCCCCCCCCCCCCC
- NAD(+) [NAD(1−)]: CHEBI:57540; formula C21H26N7O14P2, charge -1; SMILES NC(=O)c1ccc[n+]([C@@H]2O[C@H](COP(=O)([O-])OP(=O)([O-])OC[C@H]3O[C@@H](n4cnc5c(N)ncnc54)[C@H](O)[C@@H]3O)[C@@H](O)[C@H]2O)c1
Reaction SMILES (left to right): *C(=O)N[C@@H](CO)C(=O)CCCCCCCCCCCCCCC.NC(=O)C1=CN([C@@H]2O[C@H](COP(=O)([O-])OP(=O)([O-])OC[C@H]3O[C@@H](N4C=NC5=C4N=CN=C5N)[C@H](O)[C@@H]3O)[C@@H](O)[C@H]2O)C=CC1.[H+]>>[1*]C(=O)N[C@@H](CO)[C@H](O)CCCCCCCCCCCCCCC.NC(=O)C1=CC=C[N+]([C@@H]2O[C@H](COP(=O)([O-])OP(=O)([O-])OC[C@H]3O[C@@H](N4C=NC5=C4N=CN=C5N)[C@H](O)[C@@H]3O)[C@@H](O)[C@H]2O)=C1
Status: approved, chemically balanced.

Enzymes curated in Swiss-Prot (1 proteins, 1 organisms):
- Caulobacter vibrioides (strain NA1000 / CB15N) (Caulobacter crescentus): cerR, Ceramide reductase (A0A0H3C8X7; physiological direction left-to-right; experimental; PMID:34969973)

Literature: PMID:34969973
